A compound

Properties:
- Formula: C18H37N5O5
- Exact mass: 403.2795
- Mol weight: 403.5169

This compound is Istamycin C.
KEGG compound C17995

Cross-references:
- PubChem: 96024215
- ChEBI: 81446
- NIKKAJI: J122.678I
